isolariciresinol
Homo sapiens, Comparative Toxicogenomics Database, MeSH C060284

Isolariciresinol results in decreased expression of mRNA:
- HNF1A, PCSK9, SREBF1, SREBF2 (PMID 35755389)

Isolariciresinol results in decreased expression of protein:
- LDLR, PCSK9 (PMID 35755389)
